Transposase InsG for insertion sequence element IS4 (insG, b4278, UniProt P03835)

Organism: Escherichia coli K-12 MG1655
General function: transposition, DNA-mediated
Specific function: Involved in the transposition of the insertion sequence IS4.

Gene Ontology
Function: DNA binding; transposase activity; transposition, DNA-mediated